# Fcer1a
Organism: Mus musculus
Protein name: High affinity immunoglobulin epsilon receptor subunit alpha

Ligands in cell-cell communication lists:
- Itih2 (Inter-alpha-trypsin inhibitor heavy chain H2): listed by Baccin 2020, Cain 2020, LIANA mouse consensus, Skelly 2018; secreted ligand; curators' verdict: not expressed; PMID 10917520
- G3X977: listed by OmniPath ligrecextra; PMID 10917520
- Ighe: listed by ConnectomeDB2025; inferred from the human pair; PMID 10917520